alisol A 24-acetate
Homo sapiens, Comparative Toxicogenomics Database, MeSH C457233

Alisol A 24-acetate results in increased expression of mRNA:
- BECN1, CLU, HAVCR1, MAP1LC3A, TFF3 (PMID 28408883)

Alisol A 24-acetate results in increased expression of protein:
- BECN1, CLU, HAVCR1, MAP1LC3A, TFF3 (PMID 28408883)

Alisol A 24-acetate results in decreased expression of protein:
- BCL2, BCL2L1, MTOR, PIK3CA (PMID 28408883)

Alisol A 24-acetate results in decreased expression of mRNA:
- BCL2, BCL2L1 (PMID 28408883)

Interactions in context:
- alisol A 24-acetate results in decreased expression of and results in decreased phosphorylation of AKT1 protein (PMID 28408883)
- 3-methyladenine inhibits the reaction [alisol A 24-acetate results in decreased expression of BCL2 protein] (PMID 28408883)
- 3-methyladenine inhibits the reaction [alisol A 24-acetate results in increased expression of HAVCR1 protein] (PMID 28408883)
- 3-methyladenine inhibits the reaction [alisol A 24-acetate results in increased expression of MAP1LC3A protein] (PMID 28408883)

Effects on cell and tissue processes:
- 3-methyladenine inhibits the reaction [alisol A 24-acetate results in increased negative regulation of cell growth], in Kidney Tubules, Proximal (PMID 28408883)
- alisol A 24-acetate results in increased negative regulation of cell growth, in Kidney Tubules, Proximal (PMID 28408883)
- alisol A 24-acetate results in increased positive regulation of apoptotic process, in Kidney Tubules, Proximal (PMID 28408883)
- alisol A 24-acetate results in increased positive regulation of autophagy, in Kidney Tubules, Proximal (PMID 28408883)
